HLA-G: innate immunity interactions
Curated in InnateDB. Organism: Homo sapiens.

Complex of 3 interactors (physical association). pull down, lymphocyte, chronic myeloid leukemia cell line, PMID 16487070
IRF1 physically interacts with HLA-G (physical interaction; HLA-G dna). electrophoretic mobility supershift assay, epithelial cell, choriocarcinoma cell line, PMID 11087747
KIR3DL1 interacts with HLA-G (physical association). anti tag coimmunoprecipitation, natural killer cell, peripheral blood, PMID 21115737